Selumetinib sulfate (JAN/USAN)
KEGG drug D10024
Also called: Koselugo (TN)

Properties
Formula: C17H15BrClFN4O3. H2SO4
Exact mass: 553.9674
Mol weight: 555.76

Efficacy
Antineoplastic, Mitogen-activated extracellular signal-regulated kinase (MEK) inhibitor

Diseases
Neurofibromatosis type 1

Targets
MAP2K (MEK)

Pathways of the targets
MAPK signaling pathway (hsa04010)
ErbB signaling pathway (hsa04012)
Ras signaling pathway (hsa04014)
Glioma (hsa05214)

Networks
Glioma (nt06273)

Metabolism
Enzyme: CYP3A4, UGT1A1, UGT1A3; CYP2C19, CYP1A2, CYP2C9, CYP2E1, CYP3A5

Class
Antineoplastic
DG03137  MEK inhibitor
Metabolizing enzyme substrate
DG01892  CYP1A2 substrate
DG01642  CYP2C9 substrate
DG01639  CYP2C19 substrate
DG02855  CYP2E1 substrate
DG01633  CYP3A/CYP3A4 substrate
DG02913  CYP3A4 substrate
DG02925  CYP3A5 substrate
DG02924  UGT substrate
DG03183  UGT1A1 substrate
DG03184  UGT1A3 substrate

Classification
Anatomical Therapeutic Chemical (ATC) classification > L ANTINEOPLASTIC AND IMMUNOMODULATING AGENTS > L01 ANTINEOPLASTIC AGENTS > L01E PROTEIN KINASE INHIBITORS > L01EE Mitogen-activated protein kinase (MEK) inhibitors > L01EE04 Selumetinib
USP drug classification > Antineoplastics > Molecular Target Inhibitors > MAPK/ MEK Inhibitors > Selumetinib
Therapeutic category of drugs in Japan > 4  Agents affecting cellular function > 42  Antineoplastics > 429  Miscellaneous > 4299  Others
Drug groups > Antineoplastic > DG03137  MEK inhibitor > DG01414  Selumetinib
Drug groups > Metabolizing enzyme substrate > DG01892  CYP1A2 substrate > DG01414  Selumetinib
Drug groups > Metabolizing enzyme substrate > DG01642  CYP2C9 substrate > DG01414  Selumetinib
Drug groups > Metabolizing enzyme substrate > DG01639  CYP2C19 substrate > DG01414  Selumetinib
Drug groups > Metabolizing enzyme substrate > DG02855  CYP2E1 substrate > DG01414  Selumetinib
Drug groups > Metabolizing enzyme substrate > DG01633  CYP3A/CYP3A4 substrate > DG02913  CYP3A4 substrate > DG01414  Selumetinib
Drug groups > Metabolizing enzyme substrate > DG02925  CYP3A5 substrate > DG01414  Selumetinib
Drug groups > Metabolizing enzyme substrate > DG02924  UGT substrate > DG03183  UGT1A1 substrate > DG01414  Selumetinib
Drug groups > Metabolizing enzyme substrate > DG02924  UGT substrate > DG03184  UGT1A3 substrate > DG01414  Selumetinib
Target-based classification of drugs > Protein kinases > Serine/threonine kinases > STE group > MAP2K (MEK)
New drug approvals in the USA [br08319.html] > New molecular entities and new therapeutic biological products
New drug approvals in Japan [br08318.html] > Drugs with new active ingredients
New drug approvals in the USA, Europe and Japan [br08328.html] > Approval dates by FDA, EMA and PMDA
Drug metabolizing enzymes and transporters [br08309.html] > Drug metabolizing enzymes

Comment
Therapeutic category: 4299
ATC code: L01EE04
Chemical structure group: DG01414
Product (DG01414): D10024<JP/US>

Cross-references
CAS: 943332-08-9
PubChem: 135626745
LigandBox: D10024
